Reaction: triglyceride (CHEBI:17855) + water (CHEBI:15377) => fatty acid anion (CHEBI:28868) + hydron (CHEBI:15378) + diacylglycerol (CHEBI:18900)

Mechanism proposal 1 (rating 3 of 3): His 156 activates Ser 77 through general base catalysis to deprotonate Ser 77 allowing it to make a nucleophilic attack on the ester bond. His 156 donates a proton to the leaving group and then activates a water molecule to allow the hydrolysis of the acyl-enzyme intermediate, again by general base catalysis. Asp 133 alters the pKa of the His 156 to activate it and allow it to act as an effective base in the reaction. The Ile 12 and Met 78 backbone amides form the oxyanion hole to stabilise the transition state.
Step 1. His156 acts as a general base activating the Ser77 hydroxyl group for nucleophilic attack on the carbonyl carbon of the ester bond. The third component of this catalytic triad- Asp133 acts to increase the basicity of the histidine. The oxyanion intermediate formed is stabilized by the amide groups of Met78 and Ile12.
Step 2. The tetrahedral intermediate collapses and diacylglycerol is eliminated.
Step 3. His156 activates water for nucleophilic attack and another oxyanion intermediate is formed.
Step 4. The tetrahedral intermediate collapses and Ser77 is eliminated.
Chemical components: bimolecular nucleophilic addition, intermediate terminated, overall product formed, native state of enzyme regenerated, unimolecular elimination by the conjugate base, overall reactant used, intermediate formation, proton transfer
References: (PMID:11491291); (PMID:12077437)

Catalytic residues:
- Ile43 (Ile12 in PDB 1r4z chain A, CATH 3.40.50.1820), main-N: electrostatic stabiliser
- Ser108 (Ser77 in PDB 1r4z chain A, CATH 3.40.50.1820): covalently attached, nucleofuge, nucleophile, proton acceptor, proton donor
- Asp164 (Asp133 in PDB 1r4z chain A, CATH 3.40.50.1820): electrostatic stabiliser, increase basicity, modifies pKa
- His187 (His156 in PDB 1r4z chain A, CATH 3.40.50.1820): proton acceptor, proton donor
- Met109 (Met78 in PDB 1r4z chain A, CATH 3.40.50.1820), main-N: electrostatic stabiliser

The enzyme is triacylglycerol lipase (EstA) (EC 3.1.1.3), M-CSA entry 518. Reference protein: estA (P37957) of Bacillus subtilis (strain 168).
Lipases catalyse the hydrolysis and synthesis of long-chain triglycerols. They have important industrial applications in resolution of racemic mixtures, ester synthesis and transesterification reactions, as well as additives in washing powders.
